Predicted human protein complexes, hu.MAP 2.0, confidence level 4 of 5 (1 is the highest)

Complex 06430: TSG101, SEC24B, VPS37A, VPS37B, VPS37C, MVB12A, UBAP1, VPS28
Complex 06431: CAMK1G, CAMK1D, CAMK1
Complex 06433: TM9SF4, FAM3B
Complex 06436: VSTM2A, VPS37D, ACAD8
Complex 06438: CCDC102B, TARS3
Complex 06440: ADGRA3, STAM2, PREP, MTG2, STAM, HGS
Complex 06441: TACC2, TACC1, STX5
Complex 06449: AASDHPPT, ITPA, PCK1, GCK
Complex 06451: PLEKHO2, CAPZA1, ERO1A, FLAD1, RCSD1, CAPZB, TSN
Complex 06452: CALCOCO2, CASP2, BBOX1, RTF2, AZI2, TBK1
Complex 06456: ACAD11, GTSE1, PDYN
Complex 06464: TESPA1, ITPR1, ITPR3, RAB29, ITPR2, BOK
Complex 06470: MAP3K3, MAP2K5, MAP3K2, MAPK7
Complex 06475: AMPD2, GSPT2, GSPT1, ETF1, LSM2, KLC2
Complex 06476: DPEP1, TMUB2, SUN1
Complex 06477: MIPOL1, PTPN13, RGS2
Complex 06479: ESRP1, PNMT
Complex 06488: ZNF707, ZNF747, TOR1A, CENPB, TOR2A
Complex 06489: BOD1L2, PPCDC, BOD1
Complex 06491: SERPINC1, TEX15
Complex 06492: POC1A, AKIP1, MDM1
Complex 06494: PIK3R2, FTSJ1, WDR6
Complex 06496: ARHGAP1, IMMP2L, NLRP3, DCPS, CA14
Complex 06507: DNAJC13, SCAMP1, LIPG
Complex 06509: PTGR1, ODC1, TCHH, OAZ3, RGN
Complex 06512: ATPAF2, SPG21, FMC1
Complex 06513: ANKRD50, NOS1AP, DDX41, NKAPL, NKAP
Complex 06515: GPANK1, TTC19
Complex 06518: HIBADH, LYPLA2, SHMT1, SHMT2, PEBP1, ALDH2, GOT2, OAT, GAA, ME1
Complex 06519: IL20RB, HS2ST1, ITM2B, CD3E
Complex 06520: IRF2BP1, PPP1R8, FARSA, FARSB
Complex 06522: ZNF692, STAT1, STAT2, WARS2, IRF9
Complex 06525: NAPSA, CTSD
Complex 06533: NOPCHAP1, BLTP3B, CT55
Complex 06546: SERPINH1, AKR1A1, UBE2L3, KHSRP, RAB10, FUBP3
Complex 06552: ATP5IF1, PGM2L1, GSTP1, DNPEP, PSAP, FDPS
Complex 06554: ANKRD13D, FAM153A, EIF2AK4, FAM153B, FAM153CP
Complex 06558: TMEM255A, PRRG1, WWP1, WWP2, GCA
Complex 06563: MPLKIP, DBR1
Complex 06566: NDUFB11, NDUFA12, NDUFAF3, NDUFS8, NDUFS2, NDUFA6, NDUFB9, NDUFS7, NDUFS3, NDUFS5, NDUFB8, NDUFA5